Automatic matches of the figure's words to Homo sapiens gene names (unchecked): STAT5A, ERRFI1, STAT1, STAT4, PIK3CG, STAT2, MAPK1, MAPK3, PIK3R4, MAP2K1, JAK3, TYK2, LRIG1, PIK3CA, STAT3, PIK3CD, PIK3R3, MAP2K2, STAT5B, STAT6, PIK3R6, JAK1, PIK3CB, PIK3R5, JAK2

Caption: During homeostasis several endogenous mechanisms exist to modulate EGFR pathway activity. These include 1) ligand–receptor choice and binding affinity, 2) EGFR homo- and heterodimerisation, 3) extracellular ligand release and receptor–ligand segregation, 4) cytoplasmic and cell surface antagonist abundance, 5) rate of intracellular receptor recycling, and 6) downstream pathway choice causing differential gene expression. MEK/ERK: MAPK kinase/extracellular signal-regulated kinase; PI3K: phosphatidylinositol-3-kinase; JAK/STAT: Janus kinase/signal transducer and activator of transcription.
Paper: Targeting EGFR signalling in chronic lung disease: therapeutic challenges and opportunities. Sabari Vallath, et al. Eur Respir J. ;44(2):513-522. PMC4209854, F2
Pathway figure: Targeting EGFR signalling in chronic lung disease: therapeutic challenges and opportunities.
